Pyruvate fermentation to lactate in Peribacillus psychrosaccharolyticus (Bacillus psychrosaccharolyticus)

Class: Fermentation

Sub-pathway: (S)-lactate from pyruvate
Step 1 of 1: L-lactate dehydrogenase 1, gene ldh1, UniProt P14561, EC 1.1.1.27
  (S)-lactate + NAD(+) = pyruvate + NADH + H(+) [RHEA:23444]
  Regulation: Allosterically activated by fructose 1,6-bisphosphate (FBP).
  Location: Cytoplasm
  Evidence for the pathway: by sequence model
Step 1 of 1: L-lactate dehydrogenase 2, gene ldh2, UniProt P20619, EC 1.1.1.27
  (S)-lactate + NAD(+) = pyruvate + NADH + H(+) [RHEA:23444]
  Regulation: Allosterically activated by fructose 1,6-bisphosphate (FBP).
  Location: Cytoplasm
  Evidence for the pathway: by sequence model
